Increase, Mitochondrial dysfunction leads to Increase, Oxidative Stress
Key event relationship 1684, AOP-Wiki
Upstream event: Increase, Mitochondrial dysfunction
Downstream event: Increase, Oxidative Stress

Part of:
- Calcium overload in dopaminergic neurons of the substantia nigra leading to parkinsonian motor deficits (AOP 464)
- Mitochondrial complexes inhibition leading to left ventricular function decrease via increased myocardial oxidative stress (AOP 479)